Type: protein
Organism: Homo sapiens

Curated causal relations that act on it:
1. E2F1 (Transcription factor E2F1) increases the expression of [this protein] by transcriptional regulation (indirect).
  Evidence (PMID 15735762; Homo sapiens, aorta endothelium): The E2F transcription factors induce the expression of many genes in response to specific extracellular stimuli. Here, we show that human metallothionein 1G (hMT1G) promoter is upregulated by E2F1 upon VEGF stimulation of human aortic endothelial cells.
2. NFE2L2 (Nuclear factor erythroid 2-related factor 2) increases the expression of [this protein] by transcriptional regulation.
  Evidence (PMID 39534872; Homo sapiens): NFE2L2 is stabilized and translocates to the nucleus, where it dimerizes with sMAF proteins. This complex binds to AREs to mediate the transcription of genes involved in iron metabolism, GSH metabolism, and ROS detoxification. The expression of [this protein] during ferroptosis is regulated by the NFE2L2 signaling pathway. In the context of cancer, particularly HCC, the upregulation of [this protein] has been linked to resistance against sorafenib, a kinase inhibitor commonly used in cancer therapy

Regulated entity: MT1G
Identifier: P13640
Protein name: Metallothionein-1G